A drug

Properties:
  Formula: C22H19Br2NO3
  Exact mass: 502.9732
  Mol weight: 505.20

Efficacy:
  Insecticide, Pediculicide

The drug described above: Deltamethrin (BAN)
KEGG drug D07785
Also called: Decamethrin; Scalibor [veterinary] (TN)

Classification:
  Anatomical Therapeutic Chemical (ATC) classification > P ANTIPARASITIC PRODUCTS, INSECTICIDES AND REPELLENTS > P03 ECTOPARASITICIDES, INCL. SCABICIDES, INSECTICIDES AND REPELLENTS > P03B INSECTICIDES AND REPELLENTS > P03BA Pyrethrines > P03BA03 Decamethrin

Comment:
  Pyrethroid (pyrethrin derivative)
  Same as: C10985
  ATC code: P03BA03

Cross-references:
  CAS: 52918-63-5
  PubChem: 51092062
  ChEBI: 4388
  LigandBox: D07785
  NIKKAJI: J10.082J
